MNXR185104: reaction in the MetaNetX namespace

Reaction: formaldehyde (MNXM1364673) + quercetin (MNXM620) + Flavin (MNXM729101) + H2O (WATER) = Reduced flavin (MNXM728242) + O2 (MNXM735438) + tamarixetin (MNXM740734)
Not balanced or not checked.
Compounds:
- formaldehyde (MNXM1364673; chebi:16842), CH2O, charge 0, SMILES [H]C([H])=O
- quercetin (MNXM620; chebi:57694), C15H9O7, charge -1, SMILES O=C1C(O)=C(C2=CC(O)=C(O)C=C2)OC2=C1C(O)=CC([O-])=C2
- Flavin (MNXM729101; seedM:cpd11630), C12H9N4O2*, charge 0, SMILES [*]N1C2=CC(C)=C(C)C=C2N=C2C(=O)NC(=O)N=C21
- H2O (WATER; mnx:WATER), H2O, charge 0, SMILES [H]O[H]
- Reduced flavin (MNXM728242; seedM:cpd21035), C12H11N4O2*, charge 0, SMILES [*]N1C2=CC(C)=C(C)C=C2NC2C(=O)NC(=O)N=C21
- O2 (MNXM735438; chebi:15379), O2, charge 0, SMILES O=O
- tamarixetin (MNXM740734; chebi:67492), C16H12O7, charge 0, SMILES COC1=C(O)C=C(C2=C(O)C(=O)C3=C(O)C=C(O)C=C3O2)C=C1

The same reaction in each source database:
- ModelSEED rxn43359: O2 + Tamarixetin + Reduced flavin = H2O + Formaldehyde + H+ + Quercetin + Flavin
